A biochemical reaction

[Equation]
3'-Phosphoadenylyl sulfate + Quercetin 3-sulfate <=> Adenosine 3',5'-bisphosphate + Quercetin 3,3'-bissulfate

[Compounds]
  3'-Phosphoadenylyl sulfate (C00053, C10H15N5O13P2S)
  Adenosine 3',5'-bisphosphate (C00054, C10H15N5O10P2)
  Quercetin 3-sulfate (C00616, C15H10O10S)
  Quercetin 3,3'-bissulfate (C01155, C15H10O13S2)

[Substrate-product pairs]
  3'-Phosphoadenylyl sulfate / Adenosine 3',5'-bisphosphate (RC00007)
  Quercetin 3-sulfate / Quercetin 3,3'-bissulfate (RC00128)

[Pathways]
  Flavone and flavonol biosynthesis (map00944)

This reaction is 3'-phosphoadenylylsulfate:quercetin-3-sulfate 3'-sulfotransferase.
KEGG reaction R02632

[Enzymes]
  quercetin-3-sulfate 3'-sulfotransferase (EC 2.8.2.26)

[Comment]
  quercetin-3-sulfate 3'-sulfotransferase

[Cross-references]
  RHEA: 22507
